Signalling family: CD137 signalling
Organism: Homo sapiens
Source: CellChatDB v2

Ligand -> receptor pairs (+ joins subunits):
- TNFSF9 -> TNFRSF9 (secreted signaling; KEGG: hsa04060)

Ligand-side genes: TNFSF9 (Tumor necrosis factor ligand superfamily member 9)
Receptor genes: TNFRSF9 (Tumor necrosis factor receptor superfamily member 9)